# C5x-C8y:*-*:C2x+C2x+O5x-C8x+C8x+O1a; C5x-C8y:O5x+*-*+N1a:C2x+C2x-C8x+C8x
KEGG reaction class RC02679 (atom-type changes at the reaction centre, the different atoms and the matched atoms)

## Substrate-product pairs
p-Benzoquinone / 4-Hydroxyaniline

## Reactions
4-Hydroxyaniline + H2O <=> p-Benzoquinone + Ammonia (R06852)
